MNXR151168: Carboxylic-ester hydrolase

Reaction: Carboxylic ester (MNXM726022) + H2O (WATER) = Alcohol (MNXM730847) + Carboxylic acid (MNXM739620)
Not balanced or not checked.
EC numbers: 3.1.1.1 (carboxylesterase)

The same reaction in each source database:
- ModelSEED rxn05878 (Carboxylic-ester hydrolase; R00630): H2O + Carboxylic ester = Carboxylic acid + Alcohol + H+
